Spermidine biosynthesis in Corynebacterium efficiens (strain DSM 44549 / YS-314 / AJ 12310 / JCM 11189 / NBRC 100395)

Class: Amine and polyamine biosynthesis

Sub-pathway: spermidine from putrescine
Step 1 of 1: Polyamine aminopropyltransferase, gene speE (CE2547), UniProt Q8FMF7, EC 2.5.1.16
  S-adenosyl 3-(methylsulfanyl)propylamine + putrescine = S-methyl-5'-thioadenosine + spermidine + H(+) [RHEA:12721]
  Location: Cell membrane; Multi-pass membrane protein
  Function: Catalyzes the irreversible transfer of a propylamine group from the amino donor S-adenosylmethioninamine (decarboxy-AdoMet) to putrescine (1,4-diaminobutane) to yield spermidine.
  Evidence for the pathway: by sequence model
